Possible Homo sapiens genes, matched automatically to the figure's text: PAM, ATM, CSF1, CD47, SIRPA

Caption: CD11c+ microglia as a subset of microglia present through life and across conditions. Our investigation leads us to believe that CD11c+ microglia represent a subset of microglia characterized by a robust signature of 22 genes expressed by this subset at any age and in various disease states. Emergence of this subset is induced by various factors including signaling through the TREM2–APOE pathway, cell death, IL-4 signaling, and cytokine signaling through CSF1R inducing CCL2, and is inhibited by CD47/SIRPα signaling. In physiological conditions, CD11c+ microglia account for around 15% of all microglia, before contracting to 2% in adulthood and being re-induced by aging at levels similar to development. In disease states, their numbers oscillate between 10 and 50%. We argue that despite the numerous names given to this subset across conditions, it is unique and should be referred to as “CD11c+ microglia”.
Paper: Protective Microglial Subset in Development, Aging, and Disease: Lessons From Transcriptomic Studies. Anouk Benmamar-Badel, et al. Front Immunol. 2020;11:430. PMC7147523, F4
Pathway figure: CD11c+ microglia as a subset of microglia present through life and across conditions
